Caption: Proposed reaction pathway.
Paper: Oxidative Asymmetric Formal Aza-Diels–Alder Reactions of Tetrahydro-β-carboline with Enones in the Synthesis of Indoloquinolizidine-2-ones. Xiang Wu, et al. Molecules. 2018 Sep;23(9):2228. PMC6225203, F2
Pathway figure: Proposed reaction pathway
